MNXR203639: reaction in the MetaNetX namespace

Reaction: N-acetyl-D-galactosamine + an alpha-L-Fuc-(1->2)-beta-D-Gal-(1->4)-beta-D-GlcNAc derivative = an alpha-D-GalNAc-(1->3)-[alpha-L-Fuc-(1->2)]-beta-D-Gal-(1->4)-beta-D-GlcNAc derivative + H2O
Not balanced or not checked.
Compounds:
- N-acetyl-D-galactosamine (MNXM1105933; chebi:28037), C8H15NO6, charge 0, SMILES CC(=O)N[C@H]1C(O)O[C@H](CO)[C@H](O)[C@@H]1O
- an alpha-L-Fuc-(1->2)-beta-D-Gal-(1->4)-beta-D-GlcNAc derivative (MNXM163304; chebi:133510), C20H34NO15*, charge 0, SMILES [*]O[C@@H]1O[C@H](CO)[C@@H](O[C@@H]2O[C@H](CO)[C@H](O)[C@H](O)[C@H]2O[C@@H]2O[C@@H](C)[C@@H](O)[C@@H](O)[C@@H]2O)[C@H](O)[C@H]1NC(C)=O
- an alpha-D-GalNAc-(1->3)-[alpha-L-Fuc-(1->2)]-beta-D-Gal-(1->4)-beta-D-GlcNAc derivative (MNXM1561477; chebi:232506), C28H47N2O20*, charge 0, SMILES [*]O[C@@H]1O[C@H](CO)[C@@H](O[C@@H]2O[C@H](CO)[C@H](O)[C@H](O[C@H]3O[C@H](CO)[C@H](O)[C@H](O)[C@H]3NC(C)=O)[C@H]2O[C@@H]2O[C@@H](C)[C@@H](O)[C@@H](O)[C@@H]2O)[C@H](O)[C@H]1NC(C)=O
- H2O (WATER; mnx:WATER), H2O, charge 0, SMILES [H]O[H]

The same reaction in each source database:
- Rhea 82803: an alpha-D-GalNAc-(1->3)-[alpha-L-Fuc-(1->2)]-beta-D-Gal-(1->4)-beta-D-GlcNAc derivative + H2O = an alpha-L-Fuc-(1->2)-beta-D-Gal-(1->4)-beta-D-GlcNAc derivative + N-acetyl-D-galactosamine
